7,8-dihydroneopterin triphosphate biosynthesis in Clostridium perfringens (strain 13 / Type A)

Class: Cofactor biosynthesis

Sub-pathway: 7,8-dihydroneopterin triphosphate from GTP
Step 1 of 1: GTP cyclohydrolase 1, gene folE (CPE1019), UniProt Q8XLM2, EC 3.5.4.16
  GTP + H2O = 7,8-dihydroneopterin 3'-triphosphate + formate + H(+) [RHEA:17473]
  Evidence for the pathway: by sequence model
